Organism: Mus musculus
Source: PhosphoSitePlus regulatory sites

Modified sites with a known effect (1):
- T163 phosphorylation: EMAAEIKtEYPEKEV | function: enzymatic activity, inhibited | PMID 38493248

Protein: Aifm2 (apoptosis-inducing factor, mitochondrion-associated 2)
Protein type: Apoptosis; EC 1.-.-.-; Membrane protein, integral; Mitochondrial; Oxidoreductase
UniProt: Q8BUE4
